Brinp1 (MGI:MGI:1928478)
GO-CAM causal activity model. Organism: Mus musculus.

Annotated activities:
- Brinp1 acts causally upstream of or within social behavior [mutant phenotype: PMID 27042284]
- Brinp1 acts causally upstream of or within vocalization behavior [mutant phenotype: PMID 27042284]
- Brinp1 acts causally upstream of or within negative regulation of neurogenesis [mutant phenotype: PMID 24528488]
- Brinp1 acts causally upstream of or within exploration behavior [mutant phenotype: PMID 27042284]
- Brinp1 acts causally upstream of or within behavioral fear response [mutant phenotype: PMID 24528488]
- Brinp1 acts causally upstream of or within maternal behavior [mutant phenotype: PMID 27042284]
- Brinp1 has no recorded molecular function [no data found: GO_REF:0000015]
- Brinp1 acts causally upstream of or within short-term memory [mutant phenotype: PMID 27042284]